CDH1-CKS1B complex
Homo sapiens, CORUM

Functions: ubiquitin ligase complex; mitotic cell cycle; S phase
Cell line: HeLa cells; 293T cells
Purification: coimmunoprecipitation
Reference: PMID 15014502

Subunits (2):
- CDH1 (cadherin 1): Cadherin-1
- CKS1B (CDC28 protein kinase regulatory subunit 1B): Cyclin-dependent kinases regulatory subunit 1
